Type: protein
Organism: Homo sapiens

Curated causal relations that act on it:
IL3 (Interleukin-3) up-regulates [this protein] by binding.
  Evidence (PMID 1465408; Homo sapiens): These results show the generation of an il-3 analog with increased biological and binding activities and support a model where the c terminus of il-3 interacts with the alpha chain of the il-3 receptor, making this region a useful focus for the development of more potent il-3 agonists or antagonists
  Evidence (PMID 11700046; Homo sapiens): The results demonstrate that both the association and dissociation rates for the binding of il-3 to the il-3ralpha are altered by truncation and by amino acid substitution at individual sites. Intracellular signaling studies using k116w and e43n demonstrate that differences in the il-3alpha binding characteristics are reflected in magnitude and kinetics of stat5 phosphorylation.

Regulated entity: IL3RA
Identifier: P26951
Protein name: Interleukin-3 receptor subunit alpha